Text mining of the figure suggests these Homo sapiens genes: CD86, CD80, MPO

Caption: The mechanism of probiotics regulating intestinal immune response. (1) Probiotics weaken T cell response, increases the number of Tregs, and regulates the function of DC to affect the Th1/Th2 ratio. (2) Probiotics can reduce the secretion of MPO by neutrophils. (3) Probiotics promote the polarization of macrophages from the M1 phenotype to the M2 phenotype to regulate the inflammatory response. (4) Probiotics stimulate the production of IgA by B cells, and promote the IgA cycle. (5) Probiotics decrease IL-17 and IL-23 activity to inhibit Th17 activity. (6) Probiotics can inhibit the NF-κB pathway and regulate cytokine secretion. MPO, myeloperoxidase; M1, macrophage type 1; M2, macrophage type 2; CTLA-4, cytotoxic t-lymphocyte-associated protein 4; IκB, inhibitor of Kappa B; IKK, IκB kinase; LAP+T, latency-associated peptide-positive regulatory T cell; TGF-β, transforming growth factor beta; DC, dendritic cell
Paper: Probiotics in inflammatory bowel diseases: emphasis on mechanisms and clinical application. Junxiang Zhang, et al. Front Med (Lausanne). 2025;12(NA). PMC12355611, F3
Pathway figure: Mechanism of probiotics regulating intestinal immune response
